Skint1 (MGI:MGI:3649627)
Organism: Mus musculus
Type: Gene Ontology causal activity model

Annotated activities:
- Skint1 acts causally upstream of or within positive regulation of T cell differentiation in thymus [mutant phenotype: PMID 21737317]
- Skint1 acts causally upstream of or within positive regulation of T cell differentiation (occurs in thymus) [direct assay: PMID 21300860]
- Skint1 acts causally upstream of or within positive thymic T cell selection [mutant phenotype: PMID 18408721]
Other statements:
- Skint1 (located in cell periphery (part of epidermal cell)) [direct assay: PMID 21300860]
- Skint1 (located in membrane) [match to sequence model: PMID 18408721]